MNXR205269: reaction in the MetaNetX namespace

Reaction: NADH + 11-dehydrothromboxane B2 + H(+) = thromboxane B2 + NAD(+)
Mass and charge balanced.

The same reaction in each source database:
- VMH HMR_1317: h + Nicotinamide adenine dinucleotide - reduced + 11-dehydrothromboxane B2 => Nicotinamide adenine dinucleotide + thromboxane-b2
- VMH RE3477C1: Nicotinamide adenine dinucleotide + Thromboxane B2 => h + Nicotinamide adenine dinucleotide - reduced + 11-dehydrothromboxane B2
